Causal activity model. Organism: Mus musculus.

1. activity of Tuba1a [PMID 28687665]
   occurs in: brain [PMID 28687665]
   part of: neuron differentiation [PMID 28687665]
2. activity of Tuba1a [PMID 28687665]
   occurs in: brain [PMID 28687665]
   part of: glial cell differentiation [PMID 28687665]
3. activity of Tuba1a [PMID 28687665]
   part of: microtubule cytoskeleton organization [PMID 28687665]
4. activity of Tuba1a [PMID 28687665]
   part of: neuron migration [PMID 28687665]
5. activity of Tuba1a [PMID 28687665]
   part of: neuron projection arborization [PMID 28687665]
6. activity of Tuba1a [PMID 28687665]
   part of: centrosome cycle [PMID 28687665]
7. activity of Tuba1a [PMID 28687665]
   part of: microtubule polymerization [PMID 28687665]

Gene products: Tuba1a

Model: Tuba1a mouse PMID:28687665